MNXR132592: trypanothione synthase

Reaction: glutathionylspermidine (MNXM1371114) + Enzyme-ATP-Glutathione complex (MNXM163368) = Enzyme-ATP-Glutathione-Glutathionylspermidine complex (MNXM163369)
Not balanced or not checked.
EC numbers: 6.3.1.9 (trypanothione synthase)

The same reaction in each source database:
- SABIO-RK 14064: Glutathionylspermidine + Enzyme-ATP-Glutathione complex = Enzyme-ATP-Glutathione-Glutathionylspermidine complex
